Regulon: BDP_1267 regulon
Organism: Bifidobacterium dentium Bd1
Source: RegPrecise 3
Regulator type: Transcription factor
Size: 5 genes in 2 operons
Method: comparative genomics reconstruction; positions are relative to the first gene's start codon
Biological process: Carbohydrate metabolism
Regulator family: LacI
Regulator locus tag: BDP_1267
Regulog: BDP_1267 - Bifidobacteriaceae

Regulated operons:
- BDP_1267. Site: TAATTAGAACGTTCTAATTT at -210 (score 5.8). Genes: BDP_1267: Transcriptional regulator, LacI family.
- BDP_1268-BDP_1269-BDP_1270-BDP_1271. Site: AAATTAGAACGTTCTAATTA at -50 (score 5.8). Genes: BDP_1268: Putative carbohydrate ABC transporter, solute-binding protein; BDP_1269: Putative carbohydrate ABC transporter, permease protein 2; BDP_1270: Putative carbohydrate ABC transporter, permease protein; BDP_1271: Putative amylo-alpha-1,6-glucosidase.
